Role of molecular chaperones in Alzheimer's disease
Molecular Chaperone Dysfunction in Neurodegenerative Diseases and Effects of Curcumin. Panchanan Maiti, et al. Biomed Res Int. 2014;2014:495091. PMC4217372, F5

Role of molecular chaperones in Alzheimer's disease. HSP90, HSP70, and other client proteins are directly involved in degradation of Aβ oligomers and phosphorylated tau containing microtubule and help them to degrade either proteasome pathway or through autophagy pathway. Failure to dephosphorylate by HSPs leads to formation of tau tangle, a hallmark of AD.

Candidate Mus musculus genes, from OCR of the figure and alias matching: Cdk5, Gsk3b, hs
